MIR30E (Homo sapiens): relations recorded in Comparative Toxicogenomics Database
Gene-to-gene relations here were derived automatically, often by joining two papers through a shared chemical. They need not mean that one gene acts on the other.

MIR30E controls expression of COL1A1 [PMID 31697999]; COL4A1 [PMID 31697999]; SNAI1 [PMID 30998937].
MIR30E has its expression controlled by TGFB1.
MIR30E is affected by (+)-schisandrin B [PMID 31697999]; 2,3,7,8-tetrachlorodibenzodioxine [PMID 30096437]; Lactic Acid [PMID 30851411]; Resveratrol [PMID 20637737]; all-trans-retinoic acid [PMID 23284745]; cadmium dichloride [PMID 30998937, 35183672]; cyclosporin A [PMID 27989131]; hydrogen peroxide [PMID 26339600]; isoprene [PMID 31765140]; progesterone [PMID 22950660]; sodium arsenite [PMID 27054085, 29207610].